# Eichsfeld type congenital muscular dystrophy
Organism: Homo sapiens
Source: DisGeNet, disease

Members (2):
1. ACTA1, SELENON